3,3',5,5'-tetramethylbenzidine
organism not stated, Comparative Toxicogenomics Database, MeSH C021758

Effects on cell and tissue processes:
- 3,3',5,5'-tetramethylbenzidine inhibits the reaction [doxorubicin-iron complex results in increased linoleic acid metabolic process] (PMID 25920575)
